Organism: Homo sapiens

Ligands in cell-cell communication lists:
- S100A4 (Protein S100-A4): listed by CellTalkDB, OmniPath ligrecextra; PMID 30713770, 26654597

Receptor: PGLYRP1
Protein name: Peptidoglycan recognition protein 1